Relations of Homo sapiens RPL7AP26 in Comparative Toxicogenomics Database, through Pathway Commons

RPL7AP26 is affected by chloropicrin [PMID 26352163].